MNXR171807: methylenetetrahydrofolate--tRNA-(uracil(54)-C(5))-methyltransferase [NAD(P)H-oxidizing]

Reaction: 5-methyluridine(54) in tRNA (MNXM1089946) + (6S)-5,6,7,8-tetrahydrofolate (MNXM1103936) + NADP(+) (MNXM5) = uridine(54) in tRNA (MNXM1089958) + (6R)-5,10-methylene-5,6,7,8-tetrahydrofolate (MNXM1102150) + NADPH (MNXM738702)
Not balanced or not checked.
Compounds:
- 5-methyluridine(54) in tRNA (MNXM1089946; rheaG:10167)
- (6S)-5,6,7,8-tetrahydrofolate (MNXM1103936; chebi:57453), C19H21N7O6, charge -2, SMILES NC1=NC2=C(N[C@@H](CNC3=CC=C(C(=O)N[C@@H](CCC(=O)[O-])C(=O)[O-])C=C3)CN2)C(=O)N1
- NADP(+) (MNXM5; chebi:58349), C21H25N7O17P3, charge -3, SMILES NC(=O)C1=CC=C[N+]([C@@H]2O[C@H](COP(=O)([O-])OP(=O)([O-])OC[C@H]3O[C@@H](N4C=NC5=C4N=CN=C5N)[C@H](OP(=O)([O-])[O-])[C@@H]3O)[C@@H](O)[C@H]2O)=C1
- uridine(54) in tRNA (MNXM1089958; rheaG:10193)
- (6R)-5,10-methylene-5,6,7,8-tetrahydrofolate (MNXM1102150; chebi:15636), C20H21N7O6, charge -2, SMILES NC1=NC2=C(C(=O)N1)N1CN(C3=CC=C(C(=O)N[C@@H](CCC(=O)[O-])C(=O)[O-])C=C3)C[C@H]1CN2
- NADPH (MNXM738702; chebi:57783), C21H26N7O17P3, charge -4, SMILES NC(=O)C1=CN([C@@H]2O[C@H](COP(=O)([O-])OP(=O)([O-])OC[C@H]3O[C@@H](N4C=NC5=C4N=CN=C5N)[C@H](OP(=O)([O-])[O-])[C@@H]3O)[C@@H](O)[C@H]2O)C=CC1
EC numbers: 2.1.1.74 (methylenetetrahydrofolate--tRNA-(uracil(54)-C(5))-methyltransferase [NAD(P)H-oxidizing])

The same reaction in each source database:
- Rhea 62372: uridine(54) in tRNA + (6R)-5,10-methylene-5,6,7,8-tetrahydrofolate + NADPH + H(+) = 5-methyluridine(54) in tRNA + (6S)-5,6,7,8-tetrahydrofolate + NADP(+)
